N-(3,5-bis(trifluoromethyl)phenyl)-5-chloro-2-hydroxybenzamide
organism not stated, Comparative Toxicogenomics Database, MeSH C492919

N-(3,5-bis(trifluoromethyl)phenyl)-5-chloro-2-hydroxybenzamide results in decreased activity of protein:
- IKBKB (PMID 19747488)
